Glutathione metabolism in Ligilactobacillus salivarius DSM 20555 = ATCC 11741
Subsystem of Koduru2022 - Lactobacillus salivarius ATCC 11741 (BioModels MODEL2210190008), a genome-scale metabolic model of Ligilactobacillus salivarius DSM 20555 = ATCC 11741. It holds 5 reactions and 4 genes.

1. alanyl aminopeptidase (cys-gly), EC 3.4.11.2
   Cys Gly + H2O <-> L-Cysteine + Glycine  (cytoplasm)
   Genes: COBRAProtein566

2. L glutamate L cysteine gamma ligase ADP forming, EC 6.3.2.2
   ATP + L-Cysteine + L-Glutamate -> ADP + gamma-L-Glutamyl-L-cysteine + H+ + Phosphate  (cytoplasm)
   Genes: COBRAProtein491

3. glutathione synthetase, EC 6.3.2.3
   ATP + gamma-L-Glutamyl-L-cysteine + Glycine -> ADP + Reduced glutathione + H+ + Phosphate  (cytoplasm)
   Genes: COBRAProtein491

4. glutathione-disulfide reductase, EC 1.8.1.7
   2 Reduced glutathione + Nicotinamide adenine dinucleotide phosphate <-> Oxidized glutathione + H+ + Nicotinamide adenine dinucleotide phosphate - reduced  (cytoplasm)
   Genes: COBRAProtein26

5. aminopeptidase (pro-gly), EC 3.4.11.2
   H2O + L-Prolinylglycine -> Glycine + L-Proline  (cytoplasm)
   Genes: COBRAProtein567